Metabolic pathway of arachidonic acid via 5- lipoxygenase
Involvement of eicosanoids in the pathogenesis of pancreatic cancer: The roles of cyclooxygenase-2 and 5-lipoxygenase. Lawrence M Knab, et al. World J Gastroenterol. 2014 Aug 21;20(31):10729-10739. PMC4138453, F3

Metabolic pathway of arachidonic acid via 5- lipoxygenase. Arachidonic acid is released from membrane phospholipids by phospholipase A2 and converted to 5-HPETE by 5-LOX and 5-LOX activating protein (FLAP). 5-HPETE can then form either 5-HETE or LTA4. LTA4 then becomes LTB4 or LTC4. LTC4 can then form LTD4 and subsequently LTE4. cPLA2: Cytosolic phospholipase A2; LOX: Lipoxygenase; FLAP: 5-LOX activating protein; HPETE: Hydroperoxyeicosatetraenoic acid; HETE: Hydroxyl 6 trans 8, 11, 14 cis eicosatetraenoic acid; LT: Leukotriene.

Text mining of the figure suggests these Homo sapiens genes: LTA, LTB, CSH1
